# LexA regulon

Organism: Pseudoalteromonas atlantica T6c
Source: RegPrecise 3
Regulator type: Transcription factor
Regulation mode: repressor
Size: 13 genes in 11 operons
Method: comparative genomics reconstruction; positions are relative to the first gene's start codon

Regulated operons:
Operon lexA
  Sites: GACTGTATATACTCACAGTT at -46 (score 5.5); AACTGTATGAAACAACAGGC at -25 (score 4.9)
  lexA (Patl_4247): SOS-response repressor and protease LexA (EC 3.4.21.88)
Operon ruvB
  Site: CACTGTATATAAAACCACTA at -40 (score 5.4)
  ruvB (Patl_2944): Holliday junction DNA helicase RuvB
Operon yebG
  Site: AACTGTACATAAAAACAGGT at -63 (score 5.6)
  yebG (Patl_1244): SOS regulon DNA damage-inducible protein
Operon imuA-imuB
  Sites: TACTGTATGAATATACAGTA at -44 (score 6.2); TACAGTAAAAATATACAACC at -31 (score 4.1)
  imuA (Patl_0036): Predicted RecA/RadA recombinase
  imuB (Patl_0035): DNA polymerase-like protein PA0670
Operon dinB
  Site: AACTGTTTTTAAATACAGTT at -29 (score 5.8)
  dinB (Patl_0460): DNA polymerase IV (EC 2.7.7.7)
Operon Patl_2012
  Sites: GCATGTATTTTTATACAGTA at -64 (score 4.9); CACTGTATAAACAAACAGGC at -28 (score 5.5)
  Patl_2012: hypothetical protein
Operon recN
  Sites: ATATGTATATATTTACAGTT at -45 (score 5.1); TACTGTATATTTGAACAGGT at -26 (score 5.7)
  recN (Patl_1714): DNA repair protein RecN
Operon topB
  Site: TACTGTCTTTACATACAGTC at -43 (score 5.4)
  topB (Patl_0776): DNA topoisomerase III (EC 5.99.1.2)
Operon uvrD
  Site: AATTGTATAAAAACACAGTA at -64 (score 5.4)
  uvrD (Patl_4079): ATP-dependent DNA helicase II
Operon umuD-umuC
  Site: TACTGTATATAATAACAGTG at -21 (score 6.1)
  umuD (Patl_2345): DNA polymerase V, subunit UmuD
  umuC (Patl_2344): DNA polymerase V, subunit UmuC
Operon recA
  Site: AACTGTATGGTTGTACAGTA at -106 (score 5.4)
  recA (Patl_3259): Recombinase A

Biological process: SOS response
Effector: DNA damage
Regulator family: LexA
Regulator locus tag: Patl_4247
Regulog: LexA - Alteromonadales
